rps7 (ZFIN:ZDB-GENE-040426-1718)
GO-CAM causal activity model. Organism: Danio rerio.

Annotated activities:
- rps7 acts causally upstream of or within hemopoiesis [mutant phenotype: PMID 21550419]
- rps7 acts causally upstream of or within regulation of cell cycle [mutant phenotype: PMID 15138505]
- rps7 acts causally upstream of or within chordate embryonic development [mutant phenotype: PMID 21550419]